SynGO synapse annotation of abi-1
Organism: Caenorhabditis elegans
Type: Gene Ontology causal activity model
Rationale: Abl-interacting protein-1 (ABI-1)/Abi1, is a component of the WAVE complex, that organizes the actin cytoskeleton and promotes vesicle clustering at presynaptic sites. Using a mutant allele of abi-1 in C. elegans, the authors showed defective vesicle clustering at presynaptic sites.. Experimental description: Worms were raised on NGM plates at 20°C using OP50 Escherichia coli as a food source. N2 Bristol was used as the wild-type reference strain.
Gene products: abi-1

Annotated activities:
1. activity of abi-1 [confocal microscopy, knockout: PMID 23028145]
   part of: presynaptic actin cytoskeleton organization (occurs in brain) [PMID 23028145]